perfluorooctanoic acid (part 7 of 9)
Rattus norvegicus, Comparative Toxicogenomics Database, MeSH C023036

- [Zeranol co-treated with perfluorooctanoic acid] results in increased expression of PLN mRNA (PMID 35163327)
- [Zeranol co-treated with perfluorooctanoic acid] results in increased expression of PLP1 mRNA (PMID 35163327)
- [Zeranol co-treated with perfluorooctanoic acid] results in decreased expression of PLPP7 mRNA (PMID 35163327)
- [Zeranol co-treated with perfluorooctanoic acid] results in decreased expression of PLPPR2 mRNA (PMID 35163327)
- [Zeranol co-treated with perfluorooctanoic acid] results in decreased expression of PLPPR4 mRNA (PMID 35163327)
- [Zeranol co-treated with perfluorooctanoic acid] results in decreased expression of PLS1 mRNA (PMID 35163327)
- [Zeranol co-treated with perfluorooctanoic acid] results in increased expression of PLVAP mRNA (PMID 35163327)
- [Zeranol co-treated with perfluorooctanoic acid] results in decreased expression of PLXDC1 mRNA (PMID 35163327)
- [Zeranol co-treated with perfluorooctanoic acid] results in decreased expression of PLXNB1 mRNA (PMID 35163327)
- [Zeranol co-treated with perfluorooctanoic acid] results in increased expression of PM20D1 mRNA (PMID 35163327)
- [Zeranol co-treated with perfluorooctanoic acid] results in increased expression of PMEPA1 mRNA (PMID 35163327)
- [Zeranol co-treated with perfluorooctanoic acid] results in increased expression of PMP2 mRNA (PMID 35163327)
- [Zeranol co-treated with perfluorooctanoic acid] results in increased expression of PMP22 mRNA (PMID 35163327)
- [Zeranol co-treated with perfluorooctanoic acid] results in decreased expression of PNMA8B mRNA (PMID 35163327)
- [Zeranol co-treated with perfluorooctanoic acid] results in increased expression of PNPLA2 mRNA (PMID 35163327)
- [Zeranol co-treated with perfluorooctanoic acid] results in increased expression of PODXL mRNA (PMID 35163327)
- [Zeranol co-treated with perfluorooctanoic acid] results in increased expression of POLA2 mRNA (PMID 35163327)
- [Zeranol co-treated with perfluorooctanoic acid] results in decreased expression of POLR3G mRNA (PMID 35163327)
- [Zeranol co-treated with perfluorooctanoic acid] results in decreased expression of POPDC2 mRNA (PMID 35163327)
- [Zeranol co-treated with perfluorooctanoic acid] results in decreased expression of POPDC3 mRNA (PMID 35163327)
- [Zeranol co-treated with perfluorooctanoic acid] results in decreased expression of POSTN mRNA (PMID 35163327)
- [Zeranol co-treated with perfluorooctanoic acid] results in decreased expression of POU2F1 mRNA (PMID 35163327)
- perfluorooctanoic acid binds to and results in increased activity of PPARA protein (PMID 16731579)
- perfluorooctanoic acid binds to and results in increased activity of PPARG protein (PMID 16731579)
- [Zeranol co-treated with perfluorooctanoic acid] results in increased expression of PPARG mRNA (PMID 35163327)
- [Zeranol co-treated with perfluorooctanoic acid] results in decreased expression of PPARGC1A mRNA (PMID 35163327)
- [Zeranol co-treated with perfluorooctanoic acid] results in decreased expression of PPIC mRNA (PMID 35163327)
- [Zeranol co-treated with perfluorooctanoic acid] results in decreased expression of PPIH mRNA (PMID 35163327)
- [Zeranol co-treated with perfluorooctanoic acid] results in decreased expression of PPM1H mRNA (PMID 35163327)
- [Zeranol co-treated with perfluorooctanoic acid] results in decreased expression of PPM1J mRNA (PMID 35163327)
- [Zeranol co-treated with perfluorooctanoic acid] results in decreased expression of PPM1K mRNA (PMID 35163327)
- [Zeranol co-treated with perfluorooctanoic acid] results in decreased expression of PPP1R13L mRNA (PMID 35163327)
- [Zeranol co-treated with perfluorooctanoic acid] results in increased expression of PPP1R14A mRNA (PMID 35163327)
- [Zeranol co-treated with perfluorooctanoic acid] results in decreased expression of PPP1R14C mRNA (PMID 35163327)
- [Zeranol co-treated with perfluorooctanoic acid] results in decreased expression of PPP1R27 mRNA (PMID 35163327)
- [Zeranol co-treated with perfluorooctanoic acid] results in decreased expression of PPP1R3A mRNA (PMID 35163327)
- [Zeranol co-treated with perfluorooctanoic acid] results in decreased expression of PPP1R3C mRNA (PMID 35163327)
- [Zeranol co-treated with perfluorooctanoic acid] results in increased expression of PPP1R3D mRNA (PMID 35163327)
- [Zeranol co-treated with perfluorooctanoic acid] results in decreased expression of PPP2R3A mRNA (PMID 35163327)
- [Zeranol co-treated with perfluorooctanoic acid] results in increased expression of PRAF2 mRNA (PMID 35163327)
- [Zeranol co-treated with perfluorooctanoic acid] results in decreased expression of PRAG1 mRNA (PMID 35163327)
- [Zeranol co-treated with perfluorooctanoic acid] results in decreased expression of PRDM11 mRNA (PMID 35163327)
- [Zeranol co-treated with perfluorooctanoic acid] results in increased expression of PRDM8 mRNA (PMID 35163327)
- [Zeranol co-treated with perfluorooctanoic acid] results in decreased expression of PRDM9 mRNA (PMID 35163327)
- [Zeranol co-treated with perfluorooctanoic acid] results in decreased expression of PRDX3 mRNA (PMID 35163327)
- [Zeranol co-treated with perfluorooctanoic acid] results in decreased expression of PRDX4 mRNA (PMID 35163327)
- [Zeranol co-treated with perfluorooctanoic acid] results in decreased expression of PRG4 mRNA (PMID 35163327)
- [Zeranol co-treated with perfluorooctanoic acid] results in decreased expression of PRICKLE2 mRNA (PMID 35163327)
- [Zeranol co-treated with perfluorooctanoic acid] results in decreased expression of PRKAB2 mRNA (PMID 35163327)
- [Zeranol co-treated with perfluorooctanoic acid] results in decreased expression of PRKAG3 mRNA (PMID 35163327)
- [Zeranol co-treated with perfluorooctanoic acid] results in increased expression of PRKAR2B mRNA (PMID 35163327)
- [Zeranol co-treated with perfluorooctanoic acid] results in decreased expression of PRKCQ mRNA (PMID 35163327)
- [Zeranol co-treated with perfluorooctanoic acid] results in decreased expression of PRLR mRNA (PMID 35163327)
- [Zeranol co-treated with perfluorooctanoic acid] results in decreased expression of PROC mRNA (PMID 35163327)
- [Zeranol co-treated with perfluorooctanoic acid] results in increased expression of PRODH2 mRNA (PMID 35163327)
- [Zeranol co-treated with perfluorooctanoic acid] results in decreased expression of PROM2 mRNA (PMID 35163327)
- [Zeranol co-treated with perfluorooctanoic acid] results in decreased expression of PROSER2 mRNA (PMID 35163327)
- [Zeranol co-treated with perfluorooctanoic acid] results in decreased expression of PROX1 mRNA (PMID 35163327)
- [Zeranol co-treated with perfluorooctanoic acid] results in increased expression of PRPS2 mRNA (PMID 35163327)
- [Zeranol co-treated with perfluorooctanoic acid] results in decreased expression of PRR15L mRNA (PMID 35163327)
- [Zeranol co-treated with perfluorooctanoic acid] results in increased expression of PRR15L mRNA (PMID 35163327)
- [Zeranol co-treated with perfluorooctanoic acid] results in increased expression of PRR29 mRNA (PMID 35163327)
- [Zeranol co-treated with perfluorooctanoic acid] results in increased expression of PRR32 mRNA (PMID 35163327)
- [Zeranol co-treated with perfluorooctanoic acid] results in decreased expression of PRR36 mRNA (PMID 35163327)
- [Zeranol co-treated with perfluorooctanoic acid] results in increased expression of PRR7 mRNA (PMID 35163327)
- [Zeranol co-treated with perfluorooctanoic acid] results in decreased expression of PRR9 mRNA (PMID 35163327)
- [Zeranol co-treated with perfluorooctanoic acid] results in decreased expression of PRRT2 mRNA (PMID 35163327)
- [Zeranol co-treated with perfluorooctanoic acid] results in decreased expression of PRSS16 mRNA (PMID 35163327)
- [Zeranol co-treated with perfluorooctanoic acid] results in increased expression of PRX mRNA (PMID 35163327)
- [Zeranol co-treated with perfluorooctanoic acid] results in increased expression of PRXL2B mRNA (PMID 35163327)
- [Zeranol co-treated with perfluorooctanoic acid] results in decreased expression of PSMB4 mRNA (PMID 35163327)
- [Zeranol co-treated with perfluorooctanoic acid] results in increased expression of PSMG2 mRNA (PMID 35163327)
- [Zeranol co-treated with perfluorooctanoic acid] results in decreased expression of PSORS1C2 mRNA (PMID 35163327)
- [Zeranol co-treated with perfluorooctanoic acid] results in increased expression of PTCH2 mRNA (PMID 35163327)
- [Zeranol co-treated with perfluorooctanoic acid] results in increased expression of PTGER3 mRNA (PMID 35163327)
- [Zeranol co-treated with perfluorooctanoic acid] results in decreased expression of PTGES3L mRNA (PMID 35163327)
- [Zeranol co-treated with perfluorooctanoic acid] affects the expression of PTP4A3 mRNA (PMID 35163327)
- [Zeranol co-treated with perfluorooctanoic acid] results in decreased expression of PTPN13 mRNA (PMID 35163327)
- [Zeranol co-treated with perfluorooctanoic acid] results in decreased expression of PTPN3 mRNA (PMID 35163327)
- [Zeranol co-treated with perfluorooctanoic acid] results in increased expression of PTPRB mRNA (PMID 35163327)
- [Zeranol co-treated with perfluorooctanoic acid] results in decreased expression of PTPRF mRNA (PMID 35163327)
- [Zeranol co-treated with perfluorooctanoic acid] results in decreased expression of PTPRN mRNA (PMID 35163327)
- [Zeranol co-treated with perfluorooctanoic acid] results in decreased expression of PTPRT mRNA (PMID 35163327)
- [Zeranol co-treated with perfluorooctanoic acid] results in decreased expression of PTPRZ1 mRNA (PMID 35163327)
- [Zeranol co-treated with perfluorooctanoic acid] results in decreased expression of PVALB mRNA (PMID 35163327)
- [Zeranol co-treated with perfluorooctanoic acid] results in increased expression of PXDC1 mRNA (PMID 35163327)
- [Zeranol co-treated with perfluorooctanoic acid] results in increased expression of PXDN mRNA (PMID 35163327)
- [Zeranol co-treated with perfluorooctanoic acid] results in increased expression of PXMP2 mRNA (PMID 35163327)
- [Zeranol co-treated with perfluorooctanoic acid] results in increased expression of PYGL mRNA (PMID 35163327)
- [Zeranol co-treated with perfluorooctanoic acid] results in decreased expression of PYGM mRNA (PMID 35163327)
- [Zeranol co-treated with perfluorooctanoic acid] results in increased expression of QDPR mRNA (PMID 35163327)
- [Zeranol co-treated with perfluorooctanoic acid] results in decreased expression of QPRT mRNA (PMID 35163327)
- [Zeranol co-treated with perfluorooctanoic acid] results in decreased expression of QRICH2 mRNA (PMID 35163327)
- [Zeranol co-treated with perfluorooctanoic acid] results in decreased expression of RAB11FIP1 mRNA (PMID 35163327)
- [Zeranol co-treated with perfluorooctanoic acid] results in increased expression of RAB39A mRNA (PMID 35163327)
- [Zeranol co-treated with perfluorooctanoic acid] results in increased expression of RAB3B mRNA (PMID 35163327)
- [Zeranol co-treated with perfluorooctanoic acid] results in decreased expression of RAB3IP mRNA (PMID 35163327)
- [Zeranol co-treated with perfluorooctanoic acid] results in decreased expression of RAB40B mRNA (PMID 35163327)
- [Zeranol co-treated with perfluorooctanoic acid] results in decreased expression of RAD54B mRNA (PMID 35163327)
- [Zeranol co-treated with perfluorooctanoic acid] results in decreased expression of RADIL mRNA (PMID 35163327)
- [Zeranol co-treated with perfluorooctanoic acid] results in increased expression of RAI2 mRNA (PMID 35163327)
- [Zeranol co-treated with perfluorooctanoic acid] results in increased expression of RAMP1 mRNA (PMID 35163327)
- [Zeranol co-treated with perfluorooctanoic acid] results in decreased expression of RAMP3 mRNA (PMID 35163327)
- [Zeranol co-treated with perfluorooctanoic acid] results in decreased expression of RAP1GAP mRNA (PMID 35163327)
- [Zeranol co-treated with perfluorooctanoic acid] results in decreased expression of RAP1GAP2 mRNA (PMID 35163327)
- [Zeranol co-treated with perfluorooctanoic acid] results in increased expression of RAPH1 mRNA (PMID 35163327)
- [Zeranol co-treated with perfluorooctanoic acid] results in increased expression of RARB mRNA (PMID 35163327)
- [Zeranol co-treated with perfluorooctanoic acid] results in increased expression of RASA4 mRNA (PMID 35163327)
- [Zeranol co-treated with perfluorooctanoic acid] results in decreased expression of RASAL1 mRNA (PMID 35163327)
- [Zeranol co-treated with perfluorooctanoic acid] results in increased expression of RASD1 mRNA (PMID 35163327)
- [Zeranol co-treated with perfluorooctanoic acid] results in decreased expression of RASD2 mRNA (PMID 35163327)
- [Zeranol co-treated with perfluorooctanoic acid] results in decreased expression of RASGEF1C mRNA (PMID 35163327)
- [Zeranol co-treated with perfluorooctanoic acid] results in decreased expression of RASGRP1 mRNA (PMID 35163327)
- [Zeranol co-treated with perfluorooctanoic acid] results in increased expression of RASIP1 mRNA (PMID 35163327)
- [Zeranol co-treated with perfluorooctanoic acid] results in decreased expression of RASL10B mRNA (PMID 35163327)
- [Zeranol co-treated with perfluorooctanoic acid] results in increased expression of RASSF10 mRNA (PMID 35163327)
- [Zeranol co-treated with perfluorooctanoic acid] results in decreased expression of RASSF6 mRNA (PMID 35163327)
- [Zeranol co-treated with perfluorooctanoic acid] results in increased expression of RB1 mRNA (PMID 35163327)
- [Zeranol co-treated with perfluorooctanoic acid] results in decreased expression of RBBP8NL mRNA (PMID 35163327)
- [Zeranol co-treated with perfluorooctanoic acid] results in decreased expression of RBFOX1 mRNA (PMID 35163327)
- [Zeranol co-treated with perfluorooctanoic acid] results in decreased expression of RBM20 mRNA (PMID 35163327)
- [Zeranol co-treated with perfluorooctanoic acid] results in decreased expression of RBM24 mRNA (PMID 35163327)
- [Zeranol co-treated with perfluorooctanoic acid] results in increased expression of RBM33 mRNA (PMID 35163327)
- [Zeranol co-treated with perfluorooctanoic acid] results in increased expression of RBMS3 mRNA (PMID 35163327)
- [Zeranol co-treated with perfluorooctanoic acid] results in increased expression of RBP4 mRNA (PMID 35163327)
- [Zeranol co-treated with perfluorooctanoic acid] results in increased expression of RBPMS mRNA (PMID 35163327)
- [Zeranol co-treated with perfluorooctanoic acid] results in increased expression of RBPMS2 mRNA (PMID 35163327)
- [Zeranol co-treated with perfluorooctanoic acid] results in decreased expression of RCHY1 mRNA (PMID 35163327)
- [Zeranol co-treated with perfluorooctanoic acid] results in increased expression of RCOR3 mRNA (PMID 35163327)
- [Zeranol co-treated with perfluorooctanoic acid] results in decreased expression of REEP1 mRNA (PMID 35163327)
- [Zeranol co-treated with perfluorooctanoic acid] results in decreased expression of REEP2 mRNA (PMID 35163327)
- [Zeranol co-treated with perfluorooctanoic acid] results in decreased expression of REG1A mRNA (PMID 35163327)
- [Zeranol co-treated with perfluorooctanoic acid] results in decreased expression of RELT mRNA (PMID 35163327)
- [Zeranol co-treated with perfluorooctanoic acid] results in decreased expression of REM2 mRNA (PMID 35163327)
- [Zeranol co-treated with perfluorooctanoic acid] results in decreased expression of RERG mRNA (PMID 35163327)
- [Zeranol co-treated with perfluorooctanoic acid] results in decreased expression of RET mRNA (PMID 35163327)
- [Zeranol co-treated with perfluorooctanoic acid] results in increased expression of RETSAT mRNA (PMID 35163327)
- [Zeranol co-treated with perfluorooctanoic acid] results in decreased expression of REXO5 mRNA (PMID 35163327)
- [Zeranol co-treated with perfluorooctanoic acid] results in decreased expression of RFXAP mRNA (PMID 35163327)
- [Zeranol co-treated with perfluorooctanoic acid] results in increased expression of RGCC mRNA (PMID 35163327)
- [Zeranol co-treated with perfluorooctanoic acid] results in decreased expression of RGD1565323 mRNA (PMID 35163327)
- [Zeranol co-treated with perfluorooctanoic acid] results in decreased expression of RGL3 mRNA (PMID 35163327)
- [Zeranol co-treated with perfluorooctanoic acid] results in decreased expression of RGMA mRNA (PMID 35163327)
- [Zeranol co-treated with perfluorooctanoic acid] results in increased expression of RGN mRNA (PMID 35163327)
- [Zeranol co-treated with perfluorooctanoic acid] results in decreased expression of RGS20 mRNA (PMID 35163327)
- [Zeranol co-treated with perfluorooctanoic acid] results in increased expression of RGS4 mRNA (PMID 35163327)
- [Zeranol co-treated with perfluorooctanoic acid] results in decreased expression of RHBDD3 mRNA (PMID 35163327)
- [Zeranol co-treated with perfluorooctanoic acid] results in increased expression of RHBG mRNA (PMID 35163327)
- [Zeranol co-treated with perfluorooctanoic acid] results in decreased expression of RHOV mRNA (PMID 35163327)
- [Zeranol co-treated with perfluorooctanoic acid] results in decreased expression of RHPN1 mRNA (PMID 35163327)
- [Zeranol co-treated with perfluorooctanoic acid] results in decreased expression of RIDA mRNA (PMID 35163327)
- [Zeranol co-treated with perfluorooctanoic acid] results in increased expression of RIMBP2 mRNA (PMID 35163327)
- [Zeranol co-treated with perfluorooctanoic acid] results in decreased expression of RIMKLB mRNA (PMID 35163327)
- [Zeranol co-treated with perfluorooctanoic acid] results in decreased expression of RIMS2 mRNA (PMID 35163327)
- [Zeranol co-treated with perfluorooctanoic acid] results in decreased expression of RIPOR3 mRNA (PMID 35163327)
- [Zeranol co-treated with perfluorooctanoic acid] results in increased expression of RND1 mRNA (PMID 35163327)
- [Zeranol co-treated with perfluorooctanoic acid] results in decreased expression of RNF157 mRNA (PMID 35163327)
- [Zeranol co-treated with perfluorooctanoic acid] results in decreased expression of RNF180 mRNA (PMID 35163327)
- [Zeranol co-treated with perfluorooctanoic acid] results in decreased expression of RNF182 mRNA (PMID 35163327)
- [Zeranol co-treated with perfluorooctanoic acid] results in decreased expression of RNF222 mRNA (PMID 35163327)
- [Zeranol co-treated with perfluorooctanoic acid] results in decreased expression of RNF7 mRNA (PMID 35163327)
- [Zeranol co-treated with perfluorooctanoic acid] results in decreased expression of RNPC3 mRNA (PMID 35163327)
- [Zeranol co-treated with perfluorooctanoic acid] results in decreased expression of ROBO1 mRNA (PMID 35163327)
- [Zeranol co-treated with perfluorooctanoic acid] results in increased expression of ROBO4 mRNA (PMID 35163327)
- [Zeranol co-treated with perfluorooctanoic acid] results in increased expression of ROMO1 mRNA (PMID 35163327)
- [Zeranol co-treated with perfluorooctanoic acid] results in decreased expression of ROR1 mRNA (PMID 35163327)
- [Zeranol co-treated with perfluorooctanoic acid] results in decreased expression of RORC mRNA (PMID 35163327)
- [Zeranol co-treated with perfluorooctanoic acid] results in decreased expression of RPA3 mRNA (PMID 35163327)
- [Zeranol co-treated with perfluorooctanoic acid] results in decreased expression of RPL22L1 mRNA (PMID 35163327)
- [Zeranol co-treated with perfluorooctanoic acid] results in increased expression of RPL22L1 mRNA (PMID 35163327)
- [Zeranol co-treated with perfluorooctanoic acid] results in decreased expression of RPL26 mRNA (PMID 35163327)
- [Zeranol co-treated with perfluorooctanoic acid] results in decreased expression of RPL36A mRNA (PMID 35163327)
- [Zeranol co-treated with perfluorooctanoic acid] results in decreased expression of RPL3L mRNA (PMID 35163327)
- [Zeranol co-treated with perfluorooctanoic acid] results in increased expression of RPL8-PS7 mRNA (PMID 35163327)
- [Zeranol co-treated with perfluorooctanoic acid] results in decreased expression of RPP25 mRNA (PMID 35163327)
- [Zeranol co-treated with perfluorooctanoic acid] results in decreased expression of RPP25L mRNA (PMID 35163327)
- [Zeranol co-treated with perfluorooctanoic acid] results in decreased expression of RPS10 mRNA (PMID 35163327)
- [Zeranol co-treated with perfluorooctanoic acid] results in decreased expression of RPS18L1 mRNA (PMID 35163327)
- [Zeranol co-treated with perfluorooctanoic acid] results in decreased expression of RPS19 mRNA (PMID 35163327)
- [Zeranol co-treated with perfluorooctanoic acid] affects the expression of RPS19L2 mRNA (PMID 35163327)
- [Zeranol co-treated with perfluorooctanoic acid] affects the expression of RPS20 mRNA (PMID 35163327)
- [Zeranol co-treated with perfluorooctanoic acid] results in decreased expression of RPS21 mRNA (PMID 35163327)
- [Zeranol co-treated with perfluorooctanoic acid] affects the expression of RPS27L mRNA (PMID 35163327)
- [Zeranol co-treated with perfluorooctanoic acid] results in decreased expression of RPS3A mRNA (PMID 35163327)
- [Zeranol co-treated with perfluorooctanoic acid] results in decreased expression of RPS6 mRNA (PMID 35163327)
- [Zeranol co-treated with perfluorooctanoic acid] results in decreased expression of RPS6KA2 mRNA (PMID 35163327)
- [Zeranol co-treated with perfluorooctanoic acid] results in decreased expression of RPS6KA6 mRNA (PMID 35163327)
- [Zeranol co-treated with perfluorooctanoic acid] results in decreased expression of RRAD mRNA (PMID 35163327)
- [Zeranol co-treated with perfluorooctanoic acid] results in decreased expression of RRAGD mRNA (PMID 35163327)
- [Zeranol co-treated with perfluorooctanoic acid] results in decreased expression of RSL24D1 mRNA (PMID 35163327)
- [Zeranol co-treated with perfluorooctanoic acid] results in decreased expression of RSPH10B mRNA (PMID 35163327)
- [Zeranol co-treated with perfluorooctanoic acid] results in increased expression of RT1-CE4 mRNA (PMID 35163327)
- [Zeranol co-treated with perfluorooctanoic acid] results in increased expression of RT1-DA mRNA (PMID 35163327)
- [Zeranol co-treated with perfluorooctanoic acid] results in decreased expression of RT1-M6-1 mRNA (PMID 35163327)
- [Zeranol co-treated with perfluorooctanoic acid] results in decreased expression of RT1-T24-1 mRNA (PMID 35163327)
- [Zeranol co-treated with perfluorooctanoic acid] results in decreased expression of RT1-T24-3 mRNA (PMID 35163327)
- [Zeranol co-treated with perfluorooctanoic acid] affects the expression of RTKN mRNA (PMID 35163327)
- [Zeranol co-treated with perfluorooctanoic acid] results in increased expression of RTN1 mRNA (PMID 35163327)
- [Zeranol co-treated with perfluorooctanoic acid] results in decreased expression of RTN2 mRNA (PMID 35163327)
- [Zeranol co-treated with perfluorooctanoic acid] results in decreased expression of RTN4IP1 mRNA (PMID 35163327)
- [Zeranol co-treated with perfluorooctanoic acid] affects the expression of RUNX1 mRNA (PMID 35163327)
- [Zeranol co-treated with perfluorooctanoic acid] results in decreased expression of RUNX2 mRNA (PMID 35163327)
- [Zeranol co-treated with perfluorooctanoic acid] results in increased expression of RUNX3 mRNA (PMID 35163327)
- [Zeranol co-treated with perfluorooctanoic acid] results in decreased expression of RWDD2A mRNA (PMID 35163327)
- [Zeranol co-treated with perfluorooctanoic acid] results in decreased expression of RXFP2 mRNA (PMID 35163327)
- [Zeranol co-treated with perfluorooctanoic acid] results in decreased expression of RYR1 mRNA (PMID 35163327)
- [Zeranol co-treated with perfluorooctanoic acid] results in decreased expression of RYR2 mRNA (PMID 35163327)
- [Zeranol co-treated with perfluorooctanoic acid] results in decreased expression of RYR3 mRNA (PMID 35163327)
- [Zeranol co-treated with perfluorooctanoic acid] results in increased expression of S100A13 mRNA (PMID 35163327)
- [Zeranol co-treated with perfluorooctanoic acid] results in decreased expression of S100A3 mRNA (PMID 35163327)
- [Zeranol co-treated with perfluorooctanoic acid] results in increased expression of S100B mRNA (PMID 35163327)
- [Zeranol co-treated with perfluorooctanoic acid] results in decreased expression of SAMD10 mRNA (PMID 35163327)
- [Zeranol co-treated with perfluorooctanoic acid] results in increased expression of SAMD13 mRNA (PMID 35163327)
- [Zeranol co-treated with perfluorooctanoic acid] affects the expression of SAP18 mRNA (PMID 35163327)
- [Zeranol co-treated with perfluorooctanoic acid] results in increased expression of SAPCD1 mRNA (PMID 35163327)
- [Zeranol co-treated with perfluorooctanoic acid] results in decreased expression of SAR1B mRNA (PMID 35163327)
- [Zeranol co-treated with perfluorooctanoic acid] results in increased expression of SARM1 mRNA (PMID 35163327)
- [Zeranol co-treated with perfluorooctanoic acid] results in decreased expression of SBK1 mRNA (PMID 35163327)
- [Zeranol co-treated with perfluorooctanoic acid] results in decreased expression of SBK2 mRNA (PMID 35163327)
- [Zeranol co-treated with perfluorooctanoic acid] results in increased expression of SCD mRNA (PMID 35163327)
- [Zeranol co-treated with perfluorooctanoic acid] affects the expression of SCG5 mRNA (PMID 35163327)
- [Zeranol co-treated with perfluorooctanoic acid] results in decreased expression of SCML2 mRNA (PMID 35163327)
- [Zeranol co-treated with perfluorooctanoic acid] results in decreased expression of SCN1A mRNA (PMID 35163327)
- [Zeranol co-treated with perfluorooctanoic acid] results in decreased expression of SCN1B mRNA (PMID 35163327)
- [Zeranol co-treated with perfluorooctanoic acid] results in decreased expression of SCN2B mRNA (PMID 35163327)
- [Zeranol co-treated with perfluorooctanoic acid] results in decreased expression of SCN4A mRNA (PMID 35163327)
- [Zeranol co-treated with perfluorooctanoic acid] results in decreased expression of SCN4B mRNA (PMID 35163327)
- [Zeranol co-treated with perfluorooctanoic acid] results in decreased expression of SCN5A mRNA (PMID 35163327)
- [Zeranol co-treated with perfluorooctanoic acid] results in increased expression of SCNN1B mRNA (PMID 35163327)
- [Zeranol co-treated with perfluorooctanoic acid] results in decreased expression of SCX mRNA (PMID 35163327)
- [Zeranol co-treated with perfluorooctanoic acid] results in decreased expression of SDC1 mRNA (PMID 35163327)
- [Zeranol co-treated with perfluorooctanoic acid] results in increased expression of SDC3 mRNA (PMID 35163327)
- [Zeranol co-treated with perfluorooctanoic acid] results in decreased expression of SDR16C5 mRNA (PMID 35163327)
- [Zeranol co-treated with perfluorooctanoic acid] results in decreased expression of SEC1 mRNA (PMID 35163327)
- [Zeranol co-treated with perfluorooctanoic acid] results in decreased expression of SEC14L2 mRNA (PMID 35163327)
- [Zeranol co-treated with perfluorooctanoic acid] results in decreased expression of SEC14L3 mRNA (PMID 35163327)
- [Zeranol co-treated with perfluorooctanoic acid] results in decreased expression of SEC14L5 mRNA (PMID 35163327)
- [Zeranol co-treated with perfluorooctanoic acid] results in decreased expression of SEC61B mRNA (PMID 35163327)
- [Zeranol co-treated with perfluorooctanoic acid] results in decreased expression of SEC61G mRNA (PMID 35163327)
- [Zeranol co-treated with perfluorooctanoic acid] results in increased expression of SEC61G mRNA (PMID 35163327)
- [Zeranol co-treated with perfluorooctanoic acid] results in decreased expression of SECTM1A mRNA (PMID 35163327)
- [Zeranol co-treated with perfluorooctanoic acid] results in decreased expression of SEL1L3 mRNA (PMID 35163327)
- [Zeranol co-treated with perfluorooctanoic acid] results in decreased expression of SELENOH mRNA (PMID 35163327)
- [Zeranol co-treated with perfluorooctanoic acid] results in decreased expression of SELENOW mRNA (PMID 35163327)
- [Zeranol co-treated with perfluorooctanoic acid] results in increased expression of SELL mRNA (PMID 35163327)
- [Zeranol co-treated with perfluorooctanoic acid] results in increased expression of SEMA3B mRNA (PMID 35163327)
